Pathway: KDO(2)-lipid A biosynthesis
Organism: Arabidopsis thaliana (Mouse-ear cress)

Class: Glycolipid biosynthesis

Sub-pathway: KDO(2)-lipid A from CMP-3-deoxy-D-manno-octulosonate and lipid IV(A)
Step 1 of 4: Probable 3-deoxy-D-manno-octulosonic acid transferase, mitochondrial, gene KDTA (At5g03770), UniProt Q8VZA5, EC 2.4.99.12, 2.4.99.13
  lipid IVA (E. coli) + CMP-3-deoxy-beta-D-manno-octulosonate = alpha-Kdo-(2->6)-lipid IVA (E. coli) + CMP + H(+) [RHEA:28066]
  alpha-Kdo-(2->6)-lipid IVA (E. coli) + CMP-3-deoxy-beta-D-manno-octulosonate = alpha-Kdo-(2->4)-alpha-Kdo-(2->6)-lipid IVA (E. coli) + CMP + H(+) [RHEA:28062]
  Location: Mitochondrion
  Evidence for the pathway: experimental (PMID:21709257)
Step 2 of 4: Probable 3-deoxy-D-manno-octulosonic acid transferase, mitochondrial, gene KDTA (At5g03770), UniProt Q8VZA5, EC 2.4.99.12, 2.4.99.13
  lipid IVA (E. coli) + CMP-3-deoxy-beta-D-manno-octulosonate = alpha-Kdo-(2->6)-lipid IVA (E. coli) + CMP + H(+) [RHEA:28066]
  alpha-Kdo-(2->6)-lipid IVA (E. coli) + CMP-3-deoxy-beta-D-manno-octulosonate = alpha-Kdo-(2->4)-alpha-Kdo-(2->6)-lipid IVA (E. coli) + CMP + H(+) [RHEA:28062]
  Location: Mitochondrion
  Evidence for the pathway: experimental (PMID:21709257)
